# 26S proteasome complex, testis-specific variant
Organism: Drosophila melanogaster
Complex Portal accession: CPX-9087

Multi-enzyme complex that functions as the primary degradation machinery for the selective turnover of surplus or damaged proteins within the cell. Proteins targeted for degradation are covalently labeled with polyubiquitin chains which are recognized and removed by the proteasome. The core contains the protease active sites (chymotrypsin-like, trypsin-like and peptidylglutamyl-peptide hydrolyzing) that perform the proteolysis reactions in an internal chamber. The regulatory particles act as a discriminating gateway for potential substrates. The base drives the mechanical substrate unfolding and translocation of the unstructured polypeptides into the degradation chamber of the core peptidase. The lid contains the deubiquitinating enzyme (DUB) that cleaves polyubiquitin chains from targeted substrates as an essential step in proteasomal substrate processing.

Properties: A cylindrical 20S core is composed of four heteroheptameric rings. The two inner beta-rings contain the six proteolytic sites where substrates are cleaved; each ring has caspase-like, trypsin-like, and chymotrypsin-like activity. The two outer rings consist of alpha-subunits, which act as gatekeepers, controlling the accessibility of substrates into the catalytically active beta-chamber

Gene Ontology: proteasome complex (GO:0000502); threonine-type endopeptidase activity (GO:0004298); proteasomal protein catabolic process (GO:0010498)

Components:
Prosbeta1 (UniProt A0AQH0)
Rpn3 (Probable 26S proteasome non-ATPase regulatory subunit 3, UniProt P25161)
Rpn8 (26S proteasome non-ATPase regulatory subunit 7, UniProt P26270)
Prosalpha2 (Proteasome subunit alpha type-2, UniProt P40301)
Prosbeta6 (Proteasome subunit beta type-1, UniProt P40304)
Rpt2 (26S proteasome regulatory subunit 4, UniProt P48601)
Rpn10 (26S proteasome non-ATPase regulatory subunit 4, UniProt P55035)
Prosalpha4T1 (Proteasome subunit alpha type-7-1A, UniProt Q24178)
Prosalpha4T2 (Proteasome subunit alpha type-7-1B, UniProt Q27575)
Rpn6 (26S proteasome non-ATPase regulatory subunit 11, UniProt Q7KLV9)
Rpn9 (UniProt Q7KMP8)
Rpt1 (UniProt Q7KMQ0)
Prosbeta5R2 (UniProt Q8INY4)
Prosbeta4R1 (UniProt Q8T8U1)
Prosbeta2R2 (UniProt Q8T915)
Prosalpha5 (Proteasome subunit alpha type-5, UniProt Q95083)
Rpn7 (26S proteasome non-ATPase regulatory subunit 6, UniProt Q9V3G7)
Rpn11 (26S proteasome non-ATPase regulatory subunit 14, UniProt Q9V3H2)
Rpn2 (26S proteasome non-ATPase regulatory subunit 1, UniProt Q9V3P6)
Rpt5 (UniProt Q9V3V6)
Rpn5 (UniProt Q9V3Z4)
Prosalpha7 (Proteasome subunit alpha type-3, UniProt Q9V5C6)
Prosalpha3T (Proteasome subunit alpha type-4-like, UniProt Q9VA12)
Rpt6R (UniProt Q9VA54)
Rpt3R (UniProt Q9VH79)
Prosalpha6T (UniProt Q9VK14)
Prosbeta7 (Proteasome subunit beta type-4, UniProt Q9VNA5)
Prosbeta4R2 (Probable proteasome subunit beta type-2, UniProt Q9VQE5)
Rpt4R (UniProt Q9VTQ9)
Rpn12R (UniProt Q9VUJ4)
Rpn1 (UniProt Q9VW54)
Uch-L5R (UniProt Q9VYQ3)
Prosbeta5R1 (UniProt Q9W1S5)
Prosbeta2R1 (UniProt Q9W470)
Rpn13R (UniProt Q9W4E6)
Prosbeta3 (Proteasome subunit beta type-3, UniProt Q9XYN7)
Prosalpha1 (Proteasome subunit alpha type-6, UniProt Q9XZJ4)

EC: 3.4.25.1
Evidence: biological system reconstruction evidence based on inference from background scientific knowledge used in manual assertion (ECO:0005547)
References: PMID 12421421